Curated chemical-gene interactions, Comparative Toxicogenomics Database
Organism: Echinometra lucunter

Effects on cell and tissue processes:
- the compound results in decreased xenobiotic export from cell, in Embryo, Nonmammalian, Cells (PMID 26616279)
- [the compound results in decreased xenobiotic export from cell] which results in decreased export of fluorexon, in Embryo, Nonmammalian, Cells (PMID 26616279)

Compound: Verapamil (MeSH D014700)
